2-epi-5-epi-valiolone (cpd25777) in ModelSEED biochemistry

formula C7H12O6, charge 0, mass 192.0; SMILES O=C1C[C@@](O)(CO)[C@@H](O)[C@H](O)[C@@H]1O; InChIKey JCZFNXYQGNLHDQ-MVIOUDGNSA-N

Synonyms: (2S,3S,4S,5R)-2,3,4,5-tetrahydroxy-5-(hydroxymethyl)cyclohexan-1-one; (2S,3S,4S,5R)-2,3,4,5-tetrahydroxy-5-(hydroxymethyl)cyclohexanone

MetaCyc CPD-9663; ChEBI 84187

Formed in:
- Sedoheptulose7-phosphate => Phosphate + 2-epi-5-epi-valiolone (rxn25385)
- alpha-D-sedoheptulopyranose 7-phosphate => Phosphate + 2-epi-5-epi-valiolone (rxn48535, EC 4.2.3.152)
Consumed in:
- 2-epi-5-epi-valiolone <=> 5-epi-valiolone (rxn25386, EC 5.1.3.33)
- NAD + 2-epi-5-epi-valiolone <=> NADH + 2 H+ + 1,4,5-trihydroxy-5-hydroxymethyl-cyclohex-1-en-3-one (rxn41487, EC 1.1.1.M23)
- ATP + 2-epi-5-epi-valiolone <=> ADP + H+ + (2S,3S,4S,5R)-2,3,4,5-tetrahydroxy-5-(phosphooxymethyl)cyclohexanone (rxn46783, EC 2.7.1.188)